MNXR164742: reaction in the MetaNetX namespace

Reaction: a soluble [acyl-carrier protein] + 9alpha-mitosane core = (4S,6S,7R,8S)-7,10-dihydroxy-8-(hydroxymethyl)-2,5-diazatricyclo[7.4.0.04,6]trideca-1(9),10,12-triene-12-carboxy-[acp] + H2O
Mass and charge balanced.
Compounds:
- a soluble [acyl-carrier protein] (MNXM740695; metacycM:ACP), C14H25N3O8PS*2, charge -1, SMILES [*]N[C@@H](COP(=O)([O-])OCC(C)(C)[C@@H](O)C(=O)NCCC(=O)NCCS)C([*])=O
- 9alpha-mitosane core (MNXM819321; metacycM:CPD-21969), C13H16N2O5, charge 0, SMILES [NH3+][C@H]1CN2C3=CC(C(=O)[O-])=CC(O)=C3[C@H](CO)C2[C@@H]1O
- (4S,6S,7R,8S)-7,10-dihydroxy-8-(hydroxymethyl)-2,5-diazatricyclo[7.4.0.04,6]trideca-1(9),10,12-triene-12-carboxy-[acp] (MNXM744002; metacycM:Pre-Mitomycin-C-ACP), C27H39N5O12PS*2, charge -1, SMILES [*]N[C@@H](COP(=O)([O-])OCC(C)(C)[C@@H](O)C(=O)NCCC(=O)NCCSC(=O)C1=CC2=C(C(O)=C1)[C@@H](CO)[C@@H](O)[C@H]1N[C@H]1CN2)C([*])=O
- H2O (WATER; mnx:WATER), H2O, charge 0, SMILES [H]O[H]

The same reaction in each source database:
- MetaCyc RXN-20323: (4S,6S,7R,8S)-7,10-dihydroxy-8-(hydroxymethyl)-2,5-diazatricyclo[7.4.0.04,6]trideca-1(9),10,12-triene-12-carboxy-[acp] + H2O => 9alpha-mitosane core + a soluble [acyl-carrier protein]
